Caption: Neuronutrients modulate potential signaling pathways to improve brain resilience and health. Created in BioRender. Scuto, M. (2025) https://BioRender.com/oxdi21w
Paper: Neuronutrition and Nrf2 Brain Resilience Signaling: Epigenomics and Metabolomics for Personalized Medicine in Nervous System Disorders from Bench to Clinic. Maria Concetta Scuto, et al. Int J Mol Sci. 2025 Oct;26(19). PMC12524800, F1
Pathway figure: Neuronutrients modulate potential signaling pathways to improve brain resilience and health
